Schematic depicting pH- and serotonin-mediated inactivation of TASK channels
The Deakin/Graeff hypothesis: focus on serotonergic inhibition of panic. Evan D. Paul, et al. Neurosci Biobehav Rev. ;46 Pt 3:379-396. PMC4170046, F3

Schematic depicting pH- and serotonin-mediated inactivation of TASK channels. (A) At rest, TASK channels leak K+ ions into the extracellular space to establish the resting membrane potential and provide a countervailing force to depolarizing currents. (B) Acidosis (e.g., CO2 inhalation) increases the concentration of hydrogen ions, which bind an extracellular loop of the TASK channel to inactivate TASK, thus increasing membrane excitability. Likewise, activation of 5-HT2C receptors causes the dissociation of Gq/11 α; the G protein α-subunit (Gq/11) can inactivate the TASK channel directly by binding the C-terminus. It is unclear whether other factors in this signaling pathway inactivate TASK (). Abbreviations: 5-HT, 5-Hydroxytryptamine (serotonin); 5-HT2C, 5-Hydryoxytryptamine type 2C receptor; αq/11, G-protein subunit α; β, G-protein subunit β; DAG, diacyl glycerol; γ, G-protein subunit γ; H+, hydrogen ion; IP3, inositol 1,4,5-trisphosphate; K+, Potassium ion; PIP2, phospholipid phosphatidylinositol 4,5-bisphosphate; PLC, phospholipase C; TASK, TWIK-related acid sensitive K+ channel.
